References for The Viral Pore-forming Membrane Fusion Protein-3 (VMFP3) Family (TC 1.G.3)

Apellaniz B., Huarte N., Largo E. and Nieva JL. (2014). The three lives of viral fusion peptides. Chem Phys Lipids. 181:40-55.
Leung, J.Y., G.P. Pijlman, N. Kondratieva, J. Hyde, J.M. Mackenzie, and A.A. Khromykh. (2008). Role of nonstructural protein NS2A in flavivirus assembly. J. Virol. 82: 4731-4741.
Liao, M., C. Sánchez-San Martín, A. Zheng, and M. Kielian. (2010). In vitro reconstitution reveals key intermediate states of trimer formation by the dengue virus membrane fusion protein. J. Virol. 84: 5730-5740.
Shrivastava, G., G. Visoso-Carvajal, J. Garcia-Cordero, M. Leon-Juarez, B. Chavez-Munguia, T. Lopez, P. Nava, N. Villegas-Sepulveda, and L. Cedillo-Barron. (2020). Dengue Virus Serotype 2 and Its Non-Structural Proteins 2A and 2B Activate NLRP3 Inflammasome. Front Immunol 11: 352.
Shrivastava, G., J. García-Cordero, M. León-Juárez, G. Oza, J. Tapia-Ramírez, N. Villegas-Sepulveda, and L. Cedillo-Barrón. (2017). NS2A comprises a putative viroporin of Dengue virus 2. Virulence 8: 1450-1456.
Tomar, P.P.S., M. Krugliak, A. Singh, and I.T. Arkin. (2022). Zika M-A Potential Viroporin: Mutational Study and Drug Repurposing. Biomedicines 10:.
White, J.M., S.E. Delos, M. Brecher, and K. Schornberg. (2008). Structures and mechanisms of viral membrane fusion proteins: multiple variations on a common theme. Crit. Rev. Biochem. Mol. Biol. 43: 189-219.
Zhang, X., R. Jia, H. Shen, M. Wang, Z. Yin, and A. Cheng. (2017). Structures and Functions of the Envelope Glycoprotein in Flavivirus Infections. Viruses 9:.